Regulon: FMN regulon
Species: Pelobacter carbinolicus str. DSM 2380
Database: RegPrecise 3
Biological process: Riboflavin biosynthesis
Effector: Flavin mononucleotide
Regulator family: RF00050
Regulog: FMN - Desulfuromonadales
Regulator type: RNA regulatory element
Size: 1 genes in 1 operons
Method: comparative genomics reconstruction; positions are relative to the first gene's start codon

Regulated operons:
- ribB. Element: GTAAAGTTCTCAGGG... at -244 (score 105.7). Genes: ribB (Pcar_0884): 3,4-dihydroxy-2-butanone 4-phosphate synthase.
